MNXR131192: aldose reductase

Reaction: (S)-all-trans-4-Hydroxyretinal (MNXM165373) + NADPH (MNXM738702) = (S)-all-trans-4-Hydroxyretinol (MNXM165374) + NADP(+) (MNXM5)
Not balanced or not checked.
Compounds:
- (S)-all-trans-4-Hydroxyretinal (MNXM165373; sabiorkM:27524), C20H28O2, charge 0, SMILES CC1=C(/C=C/C(C)=C\C=C\C(C)=C\C=O)C(C)(C)CC[C@@H]1O
- NADPH (MNXM738702; chebi:57783), C21H26N7O17P3, charge -4, SMILES NC(=O)C1=CN([C@@H]2O[C@H](COP(=O)([O-])OP(=O)([O-])OC[C@H]3O[C@@H](N4C=NC5=C4N=CN=C5N)[C@H](OP(=O)([O-])[O-])[C@@H]3O)[C@@H](O)[C@H]2O)C=CC1
- (S)-all-trans-4-Hydroxyretinol (MNXM165374; sabiorkM:27523)
- NADP(+) (MNXM5; chebi:58349), C21H25N7O17P3, charge -3, SMILES NC(=O)C1=CC=C[N+]([C@@H]2O[C@H](COP(=O)([O-])OP(=O)([O-])OC[C@H]3O[C@@H](N4C=NC5=C4N=CN=C5N)[C@H](OP(=O)([O-])[O-])[C@@H]3O)[C@@H](O)[C@H]2O)=C1
EC numbers: 1.1.1.21 (aldose reductase)

The same reaction in each source database:
- SABIO-RK 12281: H+ + NADPH + (S)-all-trans-4-Hydroxyretinal = NADP+ + (S)-all-trans-4-Hydroxyretinol
